sodium arsenite (part 8 of 66)
Homo sapiens, Comparative Toxicogenomics Database, MeSH C017947

- sodium arsenite results in increased expression of and results in increased methylation of AKT1 mRNA (PMID 36444808, 37061066)
- sodium arsenite results in increased expression of and results in increased phosphorylation of AKT1 protein (PMID 36444808)
- sodium arsenite results in increased phosphorylation of and results in increased activity of AKT1 protein (PMID 12614848, 39490166)
- Wortmannin inhibits the reaction [[[sodium arsenite results in increased abundance of Arsenic] which co-treated with Benzo(a)pyrene] results in increased phosphorylation of AKT1 protein] (PMID 32802178)
- Wortmannin inhibits the reaction [sodium arsenite results in increased phosphorylation of AKT1 protein] (PMID 12482858)
- Wortmannin inhibits the reaction [sodium arsenite results in increased phosphorylation of and results in increased activity of AKT1 protein] (PMID 12614848)
- YTHDF1 protein affects the reaction [sodium arsenite results in increased activity of AKT1 protein] (PMID 36444808)
- YTHDF1 protein affects the reaction [sodium arsenite results in increased activity of and results in increased phosphorylation of AKT1 protein] (PMID 37061066)
- YTHDF1 protein affects the reaction [sodium arsenite results in increased expression of AKT1 mRNA] (PMID 36444808, 37061066)
- YTHDF1 protein affects the reaction [sodium arsenite results in increased expression of AKT1 protein] (PMID 36444808, 37061066)
- YTHDF1 protein affects the reaction [sodium arsenite results in increased phosphorylation of AKT1 protein] (PMID 36444808)
- YTHDF1 protein affects the reaction [YTHDF2 protein affects the reaction [sodium arsenite results in increased expression of AKT1 mRNA]] (PMID 37061066)
- YTHDF1 protein affects the reaction [YTHDF2 protein affects the reaction [sodium arsenite results in increased expression of AKT1 protein]] (PMID 37061066)
- YTHDF2 protein affects the reaction [sodium arsenite results in increased activity of AKT1 protein] (PMID 36444808)
- YTHDF2 protein affects the reaction [sodium arsenite results in increased expression of AKT1 mRNA] (PMID 37061066)
- YTHDF2 protein affects the reaction [sodium arsenite results in increased expression of AKT1 protein] (PMID 37061066)
- YTHDF2 protein affects the reaction [YTHDF1 protein affects the reaction [sodium arsenite results in increased expression of AKT1 mRNA]] (PMID 37061066)
- YTHDF2 protein affects the reaction [YTHDF1 protein affects the reaction [sodium arsenite results in increased expression of AKT1 protein]] (PMID 37061066)
- [sodium arsenite results in increased abundance of Arsenic] which results in increased expression of AKT1S1 mRNA (PMID 39836092)
- [sodium arsenite results in increased abundance of Arsenic] which results in increased expression of AKT2 mRNA (PMID 39836092)
- sodium arsenite results in decreased expression of and affects the splicing of AKT3 mRNA (PMID 25879800)
- [[sodium arsenite results in increased abundance of Arsenic] co-treated with [manganese chloride results in increased abundance of Manganese]] results in decreased expression of AKT3 mRNA (PMID 39836092)
- [[sodium arsenite results in increased abundance of Arsenic] co-treated with [manganese chloride results in increased abundance of Manganese]] results in increased expression of AKTIP mRNA (PMID 39836092)
- [[sodium arsenite results in increased abundance of Arsenic] co-treated with [manganese chloride results in increased abundance of Manganese]] results in increased expression of ALAS1 mRNA (PMID 39836092)
- [sodium arsenite results in increased abundance of Arsenic] which results in increased expression of ALAS1 mRNA (PMID 39836092)
- sodium arsenite results in increased stability of and results in increased expression of ALAS1 mRNA (PMID 25493608)
- monoisoamyl-2,3-dimercaptosuccinate inhibits the reaction [sodium arsenite results in decreased expression of ALB mRNA] (PMID 19615344)
- [sodium arsenite co-treated with Tretinoin] results in increased expression of ALCAM protein (PMID 39571964)
- [sodium arsenite results in increased abundance of Arsenic] which results in decreased expression of ALCAM mRNA (PMID 39836092)
- [sodium arsenite co-treated with Tretinoin] results in increased expression of ALDH18A1 protein (PMID 39571964)
- [[sodium arsenite results in increased abundance of Arsenic] co-treated with [manganese chloride results in increased abundance of Manganese]] results in decreased expression of ALDH1A3 mRNA (PMID 39836092)
- [sodium arsenite results in increased abundance of Arsenic] which results in decreased expression of ALDH1A3 mRNA (PMID 39836092)
- sodium arsenite results in increased expression of and affects the splicing of ALDH3A1 mRNA (PMID 25879800)
- [sodium arsenite co-treated with lead acetate] results in decreased expression of ALDH3A2 protein (PMID 38072110)
- [sodium arsenite results in increased abundance of arsenite] which results in increased expression of ALDH3A2 mRNA (PMID 32076005)
- [[sodium arsenite results in increased abundance of Arsenic] co-treated with [manganese chloride results in increased abundance of Manganese]] results in decreased expression of ALDH3B1 mRNA (PMID 39836092)
- [sodium arsenite results in increased abundance of Arsenic] which results in decreased expression of ALDH3B1 mRNA (PMID 39836092)
- [sodium arsenite results in increased abundance of arsenite] which results in decreased expression of ALDH3B2 mRNA (PMID 32076005)
- [[sodium arsenite results in increased abundance of Arsenic] co-treated with [manganese chloride results in increased abundance of Manganese]] results in decreased expression of ALDH5A1 mRNA (PMID 39836092)
- [sodium arsenite results in increased abundance of Arsenic] which results in decreased expression of ALDH5A1 mRNA (PMID 39836092)
- [sodium arsenite results in increased abundance of Arsenic] which results in increased expression of ALDH6A1 mRNA (PMID 39836092)
- [sodium arsenite affects the acetylation of H3-4 protein] which affects the methylation of ALDH7A1 promoter (PMID 18448484)
- [[sodium arsenite results in increased abundance of Arsenic] co-treated with [manganese chloride results in increased abundance of Manganese]] results in decreased expression of ALDH7A1 mRNA (PMID 39836092)
- [sodium arsenite results in increased abundance of Arsenic] which results in decreased expression of ALDH7A1 mRNA (PMID 39836092)
- [sodium arsenite co-treated with Tretinoin] results in increased expression of ALDOA protein (PMID 39571964)
- [sodium arsenite results in increased abundance of Arsenic] which results in increased expression of ALG10 mRNA (PMID 39836092)
- [[sodium arsenite results in increased abundance of Arsenic] co-treated with [manganese chloride results in increased abundance of Manganese]] results in increased expression of ALG10B mRNA (PMID 39836092)
- [sodium arsenite results in increased abundance of Arsenic] which results in increased expression of ALG13 mRNA (PMID 39836092)
- [[sodium arsenite results in increased abundance of Arsenic] co-treated with [manganese chloride results in increased abundance of Manganese]] results in increased expression of ALG1L2 mRNA (PMID 39836092)
- [[sodium arsenite results in increased abundance of Arsenic] co-treated with [manganese chloride results in increased abundance of Manganese]] results in increased expression of ALG2 mRNA (PMID 39836092)
- [[sodium arsenite results in increased abundance of Arsenic] co-treated with [manganese chloride results in increased abundance of Manganese]] results in increased expression of ALG3 mRNA (PMID 39836092)
- [sodium arsenite results in increased abundance of Arsenic] which results in increased expression of ALG3 mRNA (PMID 39836092)
- Acetylcysteine inhibits the reaction [sodium arsenite results in increased expression of ALKBH5 mRNA] (PMID 31004932)
- [sodium arsenite results in increased abundance of Arsenic] which results in increased expression of ALKBH8 mRNA (PMID 39836092)
- [[sodium arsenite results in increased abundance of Arsenic] co-treated with [manganese chloride results in increased abundance of Manganese]] results in decreased expression of ALMS1 mRNA (PMID 39836092)
- [sodium arsenite results in increased abundance of Arsenic] which results in decreased expression of ALMS1 mRNA (PMID 39836092)
- [CARM1 mutant form co-treated with sodium arsenite] results in increased expression of ALOX12 mRNA (PMID 23699174)
- [PRMT1 mutant form co-treated with sodium arsenite] results in increased expression of ALOX12 mRNA (PMID 23699174)
- sodium arsenite results in decreased expression of and affects the splicing of ALOX15B mRNA (PMID 25879800)
- SB 203580 inhibits the reaction [sodium arsenite results in increased activity of ALOX5 protein] (PMID 10779545)
- SB 203580 inhibits the reaction [sodium arsenite results in increased phosphorylation of and results in increased activity of ALOX5 protein] (PMID 10779545)
- [sodium arsenite co-treated with Platelet Activating Factor co-treated with Arachidonic Acid] results in increased phosphorylation of and results in increased activity of ALOX5 protein (PMID 10779545)
- sodium arsenite results in increased phosphorylation of and results in increased activity of ALOX5 protein (PMID 10779545)
- [[sodium arsenite results in increased abundance of Arsenic] co-treated with [manganese chloride results in increased abundance of Manganese]] results in decreased expression of ALPG mRNA (PMID 39836092)
- [sodium arsenite results in increased abundance of Arsenic] which results in decreased expression of ALPG mRNA (PMID 39836092)
- [sodium arsenite results in increased abundance of Arsenic] which results in increased expression of ALPK1 mRNA (PMID 39836092)
- ATM protein affects the reaction [sodium arsenite promotes the reaction [DDX1 protein binds to ALS2 mRNA]] (PMID 38096740)
- sodium arsenite promotes the reaction [DDX1 protein binds to ALS2 mRNA] (PMID 38096740)
- [sodium arsenite results in increased abundance of Arsenic] which results in increased expression of ALS2 mRNA (PMID 39836092)
- [[sodium arsenite results in increased abundance of Arsenic] co-treated with [manganese chloride results in increased abundance of Manganese]] results in decreased expression of AMACR mRNA (PMID 39836092)
- [sodium arsenite results in increased abundance of Arsenic] which results in decreased expression of AMACR mRNA (PMID 39836092)
- [sodium arsenite results in increased abundance of Arsenic] which results in increased expression of AMER1 mRNA (PMID 39836092)
- [[sodium arsenite results in increased abundance of Arsenic] co-treated with [manganese chloride results in increased abundance of Manganese]] results in increased expression of AMIGO2 mRNA (PMID 39836092)
- [sodium arsenite results in increased abundance of Arsenic] which results in increased expression of AMIGO2 mRNA (PMID 39836092)
- [[sodium arsenite results in increased abundance of Arsenic] co-treated with [manganese chloride results in increased abundance of Manganese]] results in increased expression of AMMECR1L mRNA (PMID 39836092)
- [sodium arsenite results in increased abundance of Arsenic] which results in increased expression of AMMECR1L mRNA (PMID 39836092)
- [sodium arsenite affects the acetylation of H3-4 protein] which affects the methylation of AMOT promoter (PMID 18448484)
- [[sodium arsenite results in increased abundance of Arsenic] co-treated with [manganese chloride results in increased abundance of Manganese]] results in decreased expression of AMOTL1 mRNA (PMID 39836092)
- [sodium arsenite results in increased abundance of Arsenic] which results in decreased expression of AMOTL1 mRNA (PMID 39836092)
- [[sodium arsenite results in increased abundance of Arsenic] co-treated with [manganese chloride results in increased abundance of Manganese]] results in decreased expression of ANAPC1 mRNA (PMID 39836092)
- [[sodium arsenite results in increased abundance of Arsenic] co-treated with [manganese chloride results in increased abundance of Manganese]] results in increased expression of ANAPC11 mRNA (PMID 39836092)
- [sodium arsenite results in increased abundance of Arsenic] which results in increased expression of ANAPC11 mRNA (PMID 39836092)
- [sodium arsenite results in increased abundance of Arsenic] which results in decreased expression of ANAPC7 mRNA (PMID 39836092)
- ANG protein promotes the reaction [sodium arsenite results in increased cleavage of TRA-CGC3-1] (PMID 30442959)
- [[sodium arsenite results in increased abundance of Arsenic] co-treated with [manganese chloride results in increased abundance of Manganese]] results in decreased expression of ANK1 mRNA (PMID 39836092)
- [sodium arsenite results in increased abundance of Arsenic] which results in decreased expression of ANK1 mRNA (PMID 39836092)
- sodium arsenite results in decreased expression of and affects the splicing of ANK2 mRNA (PMID 25879800)
- [sodium arsenite results in increased abundance of Arsenic] which results in decreased expression of ANKDD1A mRNA (PMID 39836092)
- sodium arsenite inhibits the reaction [ANKHD1 protein binds to Ribonucleotides] (PMID 30528433)
- [sodium arsenite results in increased abundance of Arsenic] which results in decreased expression of ANKIB1 mRNA (PMID 39836092)
- [[sodium arsenite results in increased abundance of Arsenic] co-treated with [manganese chloride results in increased abundance of Manganese]] results in increased expression of ANKLE2 mRNA (PMID 39836092)
- [sodium arsenite results in increased abundance of Arsenic] which results in decreased expression of ANKMY1 mRNA (PMID 39836092)
- [sodium arsenite co-treated with Tretinoin] results in increased expression of ANKMY2 protein (PMID 39571964)
- [[sodium arsenite results in increased abundance of Arsenic] co-treated with [manganese chloride results in increased abundance of Manganese]] results in decreased expression of ANKMY2 mRNA (PMID 39836092)
- [sodium arsenite results in increased abundance of Arsenic] which results in decreased expression of ANKMY2 mRNA (PMID 39836092)
- [[sodium arsenite results in increased abundance of Arsenic] co-treated with [manganese chloride results in increased abundance of Manganese]] results in increased expression of ANKRD1 mRNA (PMID 39836092)
- [sodium arsenite results in increased abundance of Arsenic] which results in increased expression of ANKRD1 mRNA (PMID 39836092)
- [[sodium arsenite results in increased abundance of Arsenic] co-treated with [manganese chloride results in increased abundance of Manganese]] results in decreased expression of ANKRD10 mRNA (PMID 39836092)
- [[sodium arsenite results in increased abundance of Arsenic] co-treated with [manganese chloride results in increased abundance of Manganese]] results in increased expression of ANKRD13A mRNA (PMID 39836092)
- [sodium arsenite results in increased abundance of Arsenic] which results in increased expression of ANKRD13A mRNA (PMID 39836092)
- [[sodium arsenite results in increased abundance of Arsenic] co-treated with [manganese chloride results in increased abundance of Manganese]] results in decreased expression of ANKRD13B mRNA (PMID 39836092)
- [sodium arsenite results in increased abundance of Arsenic] which results in decreased expression of ANKRD13B mRNA (PMID 39836092)
- [sodium arsenite results in increased abundance of Arsenic] which results in increased expression of ANKRD13C mRNA (PMID 39836092)
- [[sodium arsenite results in increased abundance of Arsenic] co-treated with [manganese chloride results in increased abundance of Manganese]] results in increased expression of ANKRD16 mRNA (PMID 39836092)
- sodium arsenite inhibits the reaction [ANKRD17 protein binds to Ribonucleotides] (PMID 30528433)
- sodium arsenite promotes the reaction [ANKRD17 protein binds to CAPRIN1 protein] (PMID 33939924)
- sodium arsenite results in decreased expression of and results in decreased activity of ANKRD17 protein (PMID 30528433)
- [[sodium arsenite results in increased abundance of Arsenic] co-treated with [manganese chloride results in increased abundance of Manganese]] results in decreased expression of ANKRD18B mRNA (PMID 39836092)
- [sodium arsenite results in increased abundance of Arsenic] which results in decreased expression of ANKRD18B mRNA (PMID 39836092)
- [sodium arsenite results in increased abundance of arsenite] which results in decreased expression of ANKRD22 mRNA (PMID 32076005)
- [sodium arsenite results in increased abundance of Arsenic] which results in decreased expression of ANKRD36 mRNA (PMID 39836092)
- [sodium arsenite results in increased abundance of Arsenic] which results in decreased expression of ANKRD36C mRNA (PMID 39836092)
- [[sodium arsenite results in increased abundance of Arsenic] co-treated with [manganese chloride results in increased abundance of Manganese]] results in increased expression of ANKRD42 mRNA (PMID 39836092)
- [sodium arsenite results in increased abundance of Arsenic] which results in increased expression of ANKRD42 mRNA (PMID 39836092)
- [sodium arsenite results in increased abundance of Arsenic] which results in decreased expression of ANKRD46 mRNA (PMID 39836092)
- [[sodium arsenite results in increased abundance of Arsenic] co-treated with [manganese chloride results in increased abundance of Manganese]] results in increased expression of ANKRD49 mRNA (PMID 39836092)
- [[sodium arsenite results in increased abundance of Arsenic] co-treated with [manganese chloride results in increased abundance of Manganese]] results in increased expression of ANKRD6 mRNA (PMID 39836092)
- [sodium arsenite results in increased abundance of Arsenic] which results in decreased expression of ANP32A mRNA (PMID 39836092)
- [[sodium arsenite results in increased abundance of Arsenic] co-treated with [manganese chloride results in increased abundance of Manganese]] results in decreased expression of ANPEP mRNA (PMID 39836092)
- [sodium arsenite results in increased abundance of Arsenic] which results in decreased expression of ANPEP mRNA (PMID 39836092)
- [sodium arsenite results in increased abundance of Arsenic] which results in decreased expression of ANTXR1 mRNA (PMID 39836092)
- [[sodium arsenite results in increased abundance of Arsenic] co-treated with [manganese chloride results in increased abundance of Manganese]] results in increased expression of ANTXR2 mRNA (PMID 39836092)
- [sodium arsenite results in increased abundance of Arsenic] which results in increased expression of ANTXR2 mRNA (PMID 39836092)
- [[sodium arsenite results in increased abundance of Arsenic] co-treated with [manganese chloride results in increased abundance of Manganese]] results in decreased expression of ANXA11 mRNA (PMID 39836092)
- [sodium arsenite results in increased abundance of Arsenic] which results in decreased expression of ANXA11 mRNA (PMID 39836092)
- [[sodium arsenite results in increased abundance of Arsenic] co-treated with [manganese chloride results in increased abundance of Manganese]] results in decreased expression of ANXA2R mRNA (PMID 39836092)
- [sodium arsenite results in increased abundance of Arsenic] which results in decreased expression of ANXA2R mRNA (PMID 39836092)
- sodium arsenite promotes the reaction [ANXA6 protein binds to CAPRIN1 protein] (PMID 33939924)
- [[sodium arsenite results in increased abundance of Arsenic] co-treated with [manganese chloride results in increased abundance of Manganese]] results in decreased expression of ANXA6 mRNA (PMID 39836092)
- [[sodium arsenite results in increased abundance of Arsenic] co-treated with [manganese chloride results in increased abundance of Manganese]] results in increased expression of ANXA7 mRNA (PMID 39836092)
- [sodium arsenite results in increased abundance of Arsenic] which results in increased expression of ANXA7 mRNA (PMID 39836092)
- [[sodium arsenite results in increased abundance of Arsenic] co-treated with [manganese chloride results in increased abundance of Manganese]] results in decreased expression of ANXA8 mRNA (PMID 39836092)
- [sodium arsenite results in increased abundance of Arsenic] which results in decreased expression of ANXA8 mRNA (PMID 39836092)
- [[sodium arsenite results in increased abundance of Arsenic] co-treated with [manganese chloride results in increased abundance of Manganese]] results in increased expression of AOX1 mRNA (PMID 39836092)
- [sodium arsenite co-treated with Tretinoin] results in increased expression of AP1B1 protein (PMID 39571964)
- [sodium arsenite results in increased abundance of Arsenic] which results in increased expression of AP1G1 mRNA (PMID 39836092)
- sodium arsenite promotes the reaction [H3-3A protein binds to AP1M1 protein] (PMID 37734572)
- [[sodium arsenite results in increased abundance of Arsenic] co-treated with [manganese chloride results in increased abundance of Manganese]] results in decreased expression of AP1S3 mRNA (PMID 39836092)
- [sodium arsenite results in increased abundance of Arsenic] which results in decreased expression of AP2A1 mRNA (PMID 39836092)
- [[sodium arsenite results in increased abundance of Arsenic] co-treated with [manganese chloride results in increased abundance of Manganese]] results in decreased expression of AP2A2 mRNA (PMID 39836092)
- [sodium arsenite results in increased abundance of Arsenic] which results in decreased expression of AP2A2 mRNA (PMID 39836092)
- [sodium arsenite results in increased abundance of Arsenic] which results in decreased expression of AP2M1 mRNA (PMID 39836092)
- sodium arsenite promotes the reaction [AP3D1 protein binds to CAPRIN1 protein] (PMID 33939924)
- [sodium arsenite results in increased abundance of Arsenic] which results in decreased expression of AP3D1 mRNA (PMID 39836092)
- [[sodium arsenite results in increased abundance of Arsenic] co-treated with [manganese chloride results in increased abundance of Manganese]] results in decreased expression of AP4E1 mRNA (PMID 39836092)
- [sodium arsenite results in increased abundance of Arsenic] which results in decreased expression of AP4E1 mRNA (PMID 39836092)
- [[sodium arsenite results in increased abundance of Arsenic] co-treated with [manganese chloride results in increased abundance of Manganese]] results in increased expression of AP4S1 mRNA (PMID 39836092)
- [[sodium arsenite results in increased abundance of Arsenic] co-treated with [manganese chloride results in increased abundance of Manganese]] results in decreased expression of APAF1 mRNA (PMID 39836092)
- [sodium arsenite results in increased abundance of Arsenic] which results in decreased expression of APAF1 mRNA (PMID 39836092)
- [sodium arsenite co-treated with Cadmium Chloride co-treated with chromic oxide co-treated with chromous chloride co-treated with lead acetate] results in decreased expression of APBA1 mRNA (PMID 12634122)
- [sodium arsenite results in increased abundance of Arsenic] which results in increased expression of APC mRNA (PMID 39836092)
- APEX1 affects the susceptibility to sodium arsenite (PMID 17938202)
- APEX1 inhibits the reaction [[ATF4 mutant form results in increased susceptibility to sodium arsenite] which results in increased mutagenesis of HPRT1 gene] (PMID 17938202)
- APEX1 inhibits the reaction [[ATF4 mutant form results in increased susceptibility to sodium arsenite] which results in increased mutagenesis of TK1 gene] (PMID 17938202)
- ATF4 mutant form inhibits the reaction [sodium arsenite results in increased expression of APEX1 protein] (PMID 17938202)
- [sodium arsenite results in increased abundance of Arsenic] which results in decreased expression of APEX2 mRNA (PMID 39836092)
- [sodium arsenite results in increased abundance of Arsenic] which results in increased expression of APLF mRNA (PMID 39836092)
- [[sodium arsenite results in increased abundance of Arsenic] co-treated with [manganese chloride results in increased abundance of Manganese]] results in decreased expression of APOBEC3B mRNA (PMID 39836092)
- [sodium arsenite results in increased abundance of Arsenic] which results in decreased expression of APOBEC3B mRNA (PMID 39836092)
- [sodium arsenite results in increased abundance of Arsenic] which results in decreased expression of APOBEC3D mRNA (PMID 39836092)
- [[sodium arsenite results in increased abundance of Arsenic] co-treated with [manganese chloride results in increased abundance of Manganese]] results in decreased expression of APOBEC3F mRNA (PMID 39836092)
- [sodium arsenite results in increased abundance of Arsenic] which results in decreased expression of APOBEC3F mRNA (PMID 39836092)
- S-Adenosylmethionine inhibits the reaction [sodium arsenite results in decreased methylation of APOC3 promoter] (PMID 39746780)
- [[sodium arsenite results in increased abundance of Arsenic] co-treated with [manganese chloride results in increased abundance of Manganese]] results in increased expression of APOL2 mRNA (PMID 39836092)
- [sodium arsenite results in increased abundance of Arsenic] which results in increased expression of APOL2 mRNA (PMID 39836092)
- [sodium arsenite co-treated with lead acetate] results in increased expression of APP protein (PMID 38072110)
- sodium arsenite results in increased cleavage of and affects the secretion of APP protein mutant form (PMID 21440049)
- sodium arsenite results in increased expression of and affects the localization of APP protein mutant form (PMID 21440049)
- [sodium arsenite co-treated with Tretinoin] results in decreased expression of APPL1 protein (PMID 39571964)
- Calcitriol promotes the reaction [[sodium arsenite results in increased abundance of Arsenic] which results in decreased expression of AQP10 mRNA] (PMID 36504884)
- [sodium arsenite results in increased abundance of Arsenic] which results in decreased expression of AQP10 mRNA (PMID 36504884)
- AQP3 results in increased susceptibility to sodium arsenite (PMID 16672223)
- [sodium arsenite results in increased abundance of arsenite] which results in decreased expression of AQP3 mRNA (PMID 38630284)
- Calcitriol inhibits the reaction [[sodium arsenite results in increased abundance of Arsenic] which results in increased expression of AQP7 mRNA] (PMID 36504884)
- [sodium arsenite results in increased abundance of Arsenic] which results in increased expression of AQP7 mRNA (PMID 36504884)
- Calcitriol inhibits the reaction [[sodium arsenite results in increased abundance of Arsenic] which results in increased expression of AQP9 mRNA] (PMID 36504884)
- [sodium arsenite results in increased abundance of Arsenic] which results in increased expression of AQP9 mRNA (PMID 36504884)
- [sodium arsenite results in increased abundance of arsenite] which results in increased expression of AQP9 mRNA (PMID 38630284)
- sodium arsenite promotes the reaction [ARF1 protein binds to CAPRIN1 protein] (PMID 33939924)
- sodium arsenite promotes the reaction [ARFGAP2 protein binds to CAPRIN1 protein] (PMID 33939924)
- [sodium arsenite results in increased abundance of Arsenic] which results in decreased expression of ARFGEF2 mRNA (PMID 39836092)
- [[sodium arsenite results in increased abundance of Arsenic] co-treated with [manganese chloride results in increased abundance of Manganese]] results in decreased expression of ARFRP1 mRNA (PMID 39836092)
- [sodium arsenite results in increased abundance of Arsenic] which results in decreased expression of ARFRP1 mRNA (PMID 39836092)
- [sodium arsenite results in increased abundance of Arsenic] which results in decreased expression of ARG2 mRNA (PMID 39836092)
- [[sodium arsenite results in increased abundance of Arsenic] co-treated with [manganese chloride results in increased abundance of Manganese]] results in decreased expression of ARGLU1 mRNA (PMID 39836092)
- [sodium arsenite results in increased abundance of Arsenic] which results in decreased expression of ARGLU1 mRNA (PMID 39836092)
- [sodium arsenite results in increased abundance of Arsenic] which results in increased expression of ARHGAP1 mRNA (PMID 39836092)
- [[sodium arsenite results in increased abundance of Arsenic] co-treated with [manganese chloride results in increased abundance of Manganese]] results in decreased expression of ARHGAP12 mRNA (PMID 39836092)
- [sodium arsenite results in increased abundance of Arsenic] which results in decreased expression of ARHGAP12 mRNA (PMID 39836092)
- [sodium arsenite results in increased abundance of Arsenic] which results in increased expression of ARHGAP18 mRNA (PMID 39836092)
- [[sodium arsenite results in increased abundance of Arsenic] co-treated with [manganese chloride results in increased abundance of Manganese]] results in decreased expression of ARHGAP23 mRNA (PMID 39836092)
- [sodium arsenite results in increased abundance of Arsenic] which results in decreased expression of ARHGAP23 mRNA (PMID 39836092)
- [[sodium arsenite results in increased abundance of Arsenic] co-treated with [manganese chloride results in increased abundance of Manganese]] results in decreased expression of ARHGAP28 mRNA (PMID 39836092)
- [sodium arsenite results in increased abundance of Arsenic] which results in decreased expression of ARHGAP28 mRNA (PMID 39836092)
- [[sodium arsenite results in increased abundance of Arsenic] co-treated with [manganese chloride results in increased abundance of Manganese]] results in decreased expression of ARHGAP29 mRNA (PMID 39836092)
- [sodium arsenite results in increased abundance of Arsenic] which results in decreased expression of ARHGAP29 mRNA (PMID 39836092)
- [sodium arsenite results in increased abundance of Arsenic] which results in increased expression of ARHGAP31 mRNA (PMID 39836092)
- sodium arsenite results in decreased expression of and affects the splicing of ARHGDIB mRNA (PMID 25879800)
- [[sodium arsenite results in increased abundance of Arsenic] co-treated with [manganese chloride results in increased abundance of Manganese]] results in decreased expression of ARHGDIB mRNA (PMID 39836092)
